Pathway figure: How SNG induces oxeiptosis in colorectal cancer cells based on [20]
Paper: Methuosis, Alkaliptosis, and Oxeiptosis and Their Significance in Anticancer Therapy. Elżbieta Bartoszewska, et al. Cells. 2024 Dec;13(24). PMC11674267, F4
Candidate Homo sapiens genes, from OCR of the figure and alias matching: CAT, PGAM5, AIFM1

Caption: Schematic diagram of how SNG induces oxeiptosis in colorectal cancer cells based on [20]. SNG causes ROS accumulation in cancer cells, leading to activation of the KEAP1–PGAM5–AIFM1 signaling pathway. KEAP1 detects ROS and dissociates from NRF2, facilitating PGAM5 translocation to the mitochondria. There, PGAM5 dephosphorylates AIFM1, which causes chromatin condensation and DNA fragmentation, and mitochondrial dysfunction, hallmarks of the oxeiptosis phenotype. Oxeiptosis is characterized by ROS-induced regulated cell death with minimal inflammation, distinguishing it from other forms of regulated necrosis. SNG—sanguinarine, NRF2—nuclear factor erythroid-derived 2-like, KEAP1—Kelch-like Ech-associated protein 1, PGAM5—phosphoglycerate mutase family member 5, AIFM1—apoptosis-inducing factor mitochondrion-associated 1, GSH—glutathione, NAC—N-acetyl-cysteine, Sod-Py—sodium pyruvate, Cat—catalase
